MNXR134149: ferredoxin--NADP(+) reductase

Reaction: Diphenyliodonium chloride (MNXM167649) + NADPH (MNXM738702) = Reduced diphenyliodonium chloride (MNXM168991) + NADP(+) (MNXM5)
Not balanced or not checked.
Compounds:
- Diphenyliodonium chloride (MNXM167649; sabiorkM:24849), C12H10ClI, charge 0, SMILES C1=CC=C([I+]C2=CC=CC=C2)C=C1.[Cl-]
- NADPH (MNXM738702; chebi:57783), C21H26N7O17P3, charge -4, SMILES NC(=O)C1=CN([C@@H]2O[C@H](COP(=O)([O-])OP(=O)([O-])OC[C@H]3O[C@@H](N4C=NC5=C4N=CN=C5N)[C@H](OP(=O)([O-])[O-])[C@@H]3O)[C@@H](O)[C@H]2O)C=CC1
- Reduced diphenyliodonium chloride (MNXM168991; sabiorkM:24823)
- NADP(+) (MNXM5; chebi:58349), C21H25N7O17P3, charge -3, SMILES NC(=O)C1=CC=C[N+]([C@@H]2O[C@H](COP(=O)([O-])OP(=O)([O-])OC[C@H]3O[C@@H](N4C=NC5=C4N=CN=C5N)[C@H](OP(=O)([O-])[O-])[C@@H]3O)[C@@H](O)[C@H]2O)=C1
EC numbers: 1.18.1.2 (ferredoxin--NADP(+) reductase)

The same reaction in each source database:
- SABIO-RK 9964: H+ + NADPH + Diphenyliodonium chloride = NADP+ + Reduced diphenyliodonium chloride
